Organism: Homo sapiens

Subunits
Calmodulin-1 (CALM1, UniProt P0DP23). Calmodulin mediates the control of a large number of enzymes, ion channels, aquaporins and other proteins through calcium-binding. Among the enzymes to be stimulated by the calmodulin-calcium complex are a number of protein kinases and phosphatases. Together with CCP110 and centrin, is involved in a genetic pathway that regulates the centrosome cycle and progression through cytokinesis (PubMed:16760425). Mediates calcium-dependent inactivation of CACNA1C (PubMed:26969752). Positively regulates calcium-activated potassium channel activity of KCNN2 (PubMed:27165696).
Peptidyl-prolyl cis-trans isomerase FKBP8 (FKBP8, UniProt Q14318), EC 5.2.1.8. Constitutively inactive PPiase, which becomes active when bound to calmodulin and calcium. Seems to act as a chaperone for BCL2, targets it to the mitochondria and modulates its phosphorylation state. The BCL2/FKBP8/calmodulin/calcium complex probably interferes with the binding of BCL2 to its targets. The active form of FKBP8 may therefore play a role in the regulation of apoptosis

Enzyme or complex: HSP90-FKBP38-CAM-Ca(2+) complex